MNXR187724: MNXR86162

Reaction: alpha-maltose 6'-phosphate (MNXM1104316) + H2O (WATER) = D-maltose (MNXM1106000) + phosphate (MNXM9)
Mass and charge balanced.
EC numbers: 1.11.1.13 (manganese peroxidase); 1.16.3.-; 2.4.1.25 (4-alpha-glucanotransferase); 2.4.1.63 (linamarin synthase); 2.4.1.8 (maltose phosphorylase); 3.1.3.90 (maltose 6'-phosphate phosphatase); 3.2.1.20 (alpha-glucosidase); 4.2.1.131 (carotenoid 1,2-hydratase)

The same reaction in each source database:
- BiGG PEPA (MNXR86162): H2O H2O + Maltose 6'-phosphate = Maltose C12H22O11 + Phosphate
- KEGG R10486 (maltose 6'-phosphate phosphohydrolase): Maltose 6'-phosphate + H2O <=> Maltose + Orthophosphate
- MetaCyc RXN-14475: maltose 6'-phosphate + H2O => maltose + phosphate
- Rhea 36295: alpha-maltose 6'-phosphate + H2O = D-maltose + phosphate
- ModelSEED rxn40273 (maltose 6'-phosphate phosphohydrolase; Amylomaltase (maltopentaose); Amylomaltase (maltotetraose); Amylomaltase (maltotriose); Maltodextrin glucosidase (maltotriose); Maltose:orthophosphate 1-beta-D-glucosyltransferase; Maltose:phosphate 1-beta-D-glucosyltransferase; Mn(II):hydrogen-peroxide oxidoreductase; Mn(II):oxygen oxidoreductase; Mn-dependent (NADH-oxidizing) peroxidase; lycopene hydro-lyase (1-hydroxy-1,2-dihydrolycopene-forming); maltose:phosphate 1-beta-D-glucosyltransferase; maltosephosphorylase; manganese oxidase; manganese peroxidase; manganoxidase; peroxidase-M2): H2O + maltose-6-phosphate = Phosphate + Maltose
- ModelSEED rxn47930: H2O + maltose-6-phosphate = Phosphate + beta-Maltose
